Mcm3 (MGI:MGI:101845)
Organism: Mus musculus
Type: Gene Ontology causal activity model

Other statements:
- Mcm3 (located in cytoplasm (part of tail central nervous system)) [PMID 18590716]
- Mcm3 (located in nucleus (part of tail central nervous system)) [PMID 18590716]